Organism: Homo sapiens

Regulation collected from pathway and interaction resources:
MAP3K3 (Mitogen-activated protein kinase kinase kinase 3) acts on [this gene product] [PhosphoPoint, SPIKE; PMID 14743216, 17145710]
GRK5 (G protein-coupled receptor kinase 5) activates [this gene product] [PhosphoSite, SIGNOR, dbPTM, iPTMnet; PMID 21728385]
Signalling regulators without a cited paper, each activates [this gene product]: GATA4 [Cui2007, Wang]
Transcription factors without a cited paper, each regulates transcription of [this gene product]: E2F1 [PAZAR, RegNetwork, TRED, DoRothEA confidence A]
Phosphorylation at Ser346 by GRK5 [PhosphoSite, SIGNOR, dbPTM; PMID 21728385]
Binding partners, no direction known: BAG1 [Lit-BM-17, SPIKE; PMID 11741305, 16189514]; CD101 [HPRD, SPIKE; PMID 16169070]; CDC42 [SPIKE; PMID 20936779]; CXCR2 [HPRD, InnateDB, Lit-BM-17; PMID 11751889]; GLI1 [KEGG]; GLI3 [KEGG]; HSP90AA1 [HINT, HPRD, SPIKE; PMID 10642522, 22504172, 9452498, 16189514]; HSPA1A [BioGRID, HPRD, SPIKE; PMID 8887650, 16713569]; HSPA8 [BioGRID, HINT; PMID 11687574, 11093761]; INO80B [KEGG]; OLFM2 [HPRD, SPIKE; PMID 16169070]; SMAD2 [HPRD, SPIKE; PMID 15231748]; SRF [Cui2007, Wang]

Intercellular roles and location: intracellular

Target: ST13
Identifier: P50502
Protein name: Hsc70-interacting protein